MNXR196515: reaction in the MetaNetX namespace

Reaction: 5-chlorocarbonyl-4-hydroxy-penta-2,4-dienoate (MNXM1363474) + H(+) (MNXM1) = chlorohydroquinone (MNXM4524) + O2 (MNXM735438)
Mass and charge balanced.
Compounds:
- 5-chlorocarbonyl-4-hydroxy-penta-2,4-dienoate (MNXM1363474; chebi:140625), C6H4ClO4, charge -1, SMILES O=C([O-])C=CC(O)=CC(=O)Cl
- H(+) (MNXM1; mnx:PROTON), H, charge 1, SMILES [H+]
- chlorohydroquinone (MNXM4524; chebi:27675), C6H5ClO2, charge 0, SMILES OC1=CC=C(O)C(Cl)=C1
- O2 (MNXM735438; chebi:15379), O2, charge 0, SMILES O=O

The same reaction in each source database:
- Rhea 16761: chlorohydroquinone + O2 = 5-chlorocarbonyl-4-hydroxy-penta-2,4-dienoate + H(+)
